CAT (Homo sapiens): relations recorded in HumanCyc
The pairs below are inferred automatically from reactions and complexes. Any citations are for those, not for the pair itself.

CAT catalyses a step that follows the step catalysed by ACOX1 [PMID 1657986, 1999334, 3755525, 3821403, 7649996, 7775433 and 35 more]; ACOX2 [PMID 1999334, 7649996, 7775433, 8387517, 8769411, 8943006 and 16 more]; ACOX3 [PMID 1679347, 1999334, 7487879, 7649996, 7775433, 8188243 and 21 more]; AOC1 [PMID 1657986, 2051998, 3111885, 7040832, 8144586, 8769411 and 19 more]; AOC2 [PMID 1657986, 4156831, 8255365, 8920635, 9653080, 9924972 and 10 more]; AOC3 [PMID 1657986, 2051998, 3111885, 4156831, 7040832, 8255365 and 21 more]; AOX1 [PMID 43154, 1657986, 6380540, 10666617, 11050152, 11306106 and 3 more]; BZW1 [PMID 10666617, 12872997]; CYBB [PMID 10666617, 12872997]; DAO [PMID 1999334, 8103425, 8769411, 9153402, 10656833, 10666617 and 8 more]; DUOX1 [PMID 1657986, 10666617, 12054464, 12872997, 15677770, 15972824]; DUOX2 [PMID 1657986, 10666617, 12054464, 12872997, 15677770, 15972824]; ERO1A [PMID 10666617, 11707280, 12872997]; ERO1B [PMID 10666617, 11707280, 12872997]; GFER [PMID 10666617, 12872997]; HAO1 [PMID 1999334, 4705431, 8769411, 9038835, 10656833, 10666617 and 9 more]; HAO2 [PMID 1999334, 10656833, 10666617, 10777549, 12872997]; IL4I1 [PMID 10666617, 12872997]; LOX [PMID 10666617, 12872997]; LOXL1 [PMID 10666617, 12872997]; LOXL2 [PMID 10666617, 12872997]; LOXL3 [PMID 10666617, 12872997, 28065600]; LOXL4 [PMID 10666617, 12872997]; MAOA [PMID 1657986, 3996536, 4156831, 8255365, 8920635, 9653080 and 11 more]; MAOB [PMID 1657986, 3996536, 4156831, 8255365, 8920635, 9653080 and 11 more].
CAT catalyses a step that follows the step catalysed by NOX1 [PMID 10666617, 12872997]; NOX3 [PMID 10666617, 12872997]; NOX4 [PMID 10666617, 12872997]; NOX5 [PMID 10666617, 12872997]; PAOX [PMID 1999334, 8769411, 9359869, 10656833, 10666617, 11454677 and 6 more]; PCYOX1 [PMID 10666617, 12872997]; PIPOX [PMID 1999334, 8769411, 10642506, 10656833, 10666617, 10772957 and 6 more]; PNPO [PMID 1657986, 6380540, 10666617, 12054464, 12824491, 12872997 and 1 more]; PPOX [PMID 8771201, 10666617, 12872997]; QSOX1 [PMID 10666617, 12872997]; QSOX2 [PMID 10666617, 12872997]; RNLS [PMID 10666617, 12872997, 25531177]; SMOX [PMID 1999334, 10656833, 10666617, 11454677, 12141946, 12727196 and 1 more]; SUOX [PMID 956383, 10666617, 12872997]; XDH [PMID 6094556, 8670112, 8769411, 10666617, 12637268, 12872997 and 6 more].
CAT catalyses a step that precedes the step catalysed by ALDH1B1 [PMID 10666617, 12872997]; ALDH3A1 [PMID 10666617, 12872997]; ALDH3B1 [PMID 10666617, 12872997]; ALDH3B2 [PMID 10666617, 12872997]; BST1 [PMID 10666617, 12872997]; CD38 [PMID 8253715, 10666617, 12872997]; DNM1 [PMID 10666617, 12872997]; DNM1L [PMID 10666617, 12872997]; DNM2 [PMID 10666617, 12872997]; DNM3 [PMID 10666617, 12872997]; ENPP1 [PMID 10666617, 12872997]; ENPP3 [PMID 10666617, 12872997]; ENTPD1 [PMID 8529670, 8955160, 10666617, 12872997]; ENTPD3 [PMID 10666617, 12872997]; ENTPD8 [PMID 10666617, 12872997]; GAPDH [PMID 10666617, 12872997]; GCH1 [PMID 2500984, 8068008, 10666617, 12872997]; LSG1 [PMID 10666617, 12872997]; MTG1 [PMID 10666617, 12872997]; NOCT [PMID 10666617, 12872997, 31147539]; NTPCR [PMID 10666617, 12872997, 17291528].